# Carumonam (INN)
KEGG drug D07625
Also called: CRMN

Properties
  Formula: C12H14N6O10S2
  Exact mass: 466.0213
  Mol weight: 466.41

Efficacy
  Antibacterial, Cell wall biosynthesis inhibitor

Targets
  penicillin binding protein

Pathways of the targets
  Peptidoglycan biosynthesis (ko00550)

Class
  Antibacterial
  DG01710  beta-Lactam antibiotic
  DG01454  Monobactam
  DG01804  Oxyimino beta-lactam

Classification
  Anatomical Therapeutic Chemical (ATC) classification > J ANTIINFECTIVES FOR SYSTEMIC USE > J01 ANTIBACTERIALS FOR SYSTEMIC USE > J01D OTHER BETA-LACTAM ANTIBACTERIALS > J01DF Monobactams > J01DF02 Carumonam
  Drug groups > Antibacterial > DG01710  beta-Lactam antibiotic > DG01454  Monobactam > DG00590  Carumonam
  Drug groups > Antibacterial > DG01804  Oxyimino beta-lactam > DG00590  Carumonam
  Antimicrobials > Antibacterials > Cell wall biosynthesis inhibitor, beta-lactam > Monobactam

Comment
  ATC code: J01DF02
  Chemical structure group: DG00590

Cross-references
  CAS: 87638-04-8
  PubChem: 51091933
  LigandBox: D07625
  NIKKAJI: J23.309I
